MNXR123686: RXN66-166.c

Reaction: cotinine N-oxide (MNXM16855) = (-)-cotinine (MNXM737419)
Not balanced or not checked.
Compounds:
- cotinine N-oxide (MNXM16855; chebi:89087), C10H12N2O2, charge 0, SMILES CN1C(=O)CC[C@H]1C1=C[N+]([O-])=CC=C1
- (-)-cotinine (MNXM737419; chebi:68641), C10H12N2O, charge 0, SMILES CN1C(=O)CC[C@H]1C1=CN=CC=C1

The same reaction in each source database:
- MetaCyc RXN66-166: cotinine => cotinine N-oxide
- ModelSEED rxn26822 (RXN66-166.c): cotinine = (5s)-1-methyl-5-(1-oxido-3-pyridinyl)-2-pyrrolidinone
